Reaction: Bis-D-fructose 2',1:2,1'-dianhydride + H2O <=> Inulobiose
KEGG reaction R06161

## Equation
Bis-D-fructose 2',1:2,1'-dianhydride + H2O <=> Inulobiose

## Compounds
* H2O (C00001, H2O)
* Bis-D-fructose 2',1:2,1'-dianhydride (C04333, C12H20O10)

## Enzymes
* difructose-anhydride-I synthase (EC 4.2.1.179)

## Comment
* Same as: R03685
